Curated chemical-gene interactions, Comparative Toxicogenomics Database
Organism: Musca domestica

The compound results in decreased activity of protein:
- ACHE (PMID 12641435)

Compound: thiophosphoryl chloride (MeSH C043261)
